EC 2.7.4.1: polyphosphate kinase (BRENDA) (part 3 of 6)
Reaction: ATP + (Phosphate)n = ADP + (phosphate)n+1

Zhang, H.; Gomez-Garcia, M.R.; Shi, X.; Rao, N.N.; Kornberg, A. Polyphosphate kinase 1, a conserved bacterial enzyme, in a eukaryote, Dictyostelium discoideum, with a role in cytokinesis (2007), Proc. Natl. Acad. Sci. USA, 104, 16486-16491.
Organisms: Dictyostelium discoideum
Protein: ppkA (Q54BM7) (gene Ddppk1)
Natural substrates and products: ATP + (phosphate)n <=> ADP + (phosphate)n+1 (PPK1 is the principal enzyme responsible for reversible synthesis of polyphosphate from the terminal phosphate of ATP); the organism also has an actin-related poly P synthesizing complex, DdPPK2, that is KCl dependent
Substrates and products: ATP + (phosphate)n <=> ADP + (phosphate)n+1 (product: DdPPK1 products are heterogeneous in chain length, with broad-range chain lengths of 50-300 Pi residues, and shorter compared to those of Escherichia coli); the enzyme from Dictyostelium discoideum performs autophosphorylation and has an unique N-terminal extension of 370 amino acids, lacking homology with any known protein, that is necessary for its enzymatic activity, cellular localization, and physiological functions, overview
Cofactors: ATP (DdPPK1 contains the conserved residues for ATP binding)
Metals and ions: KCl (Dictyostelium discoideum also has an actin-related poly P synthesizing complex, DdPPK2, that is KCl dependent); Mg2+
Activators (+): actin (Dictyostelium discoideum also has an actin-related poly P synthesizing complex, DdPPK2, that is KCl dependent); polyphosphate or ATP promote oligomerization of the enzyme in vitro, polyphosphate activates about 10fold
Inhibitors (-): KCl (inhibits PPK1 80% at 500 mM, but not PPK2); phalloidin (a heptapeptide toxin from the mushroom Amanita phalloides, which binds tightly and specifically to polymerized actin, inhibits DdPPK2 and DdPPK1, the latter by 80% at 10 nM, the molar ratio of phalloidin to DdPPK1 of 10:15 results in complete inhibition of DdPPK1 activity)
Specific activity: 0.048 µmol/min/mg (purified enzyme)
Localisation: membrane (vesicles)
Post-translational modification: phosphoprotein (DdPPK1 contains the conserved residues for autophosphorylation)
Variants: DdPPK1 mutants show reduced polyphosphate levels and are defective in fruiting body development, sporulation, and predation, and in late stages of cytokinesis and cell division, overview. The enzyme-defective mutants do not produce polyphosphate exopolymer
Subunits: hexamer (6 * 118000, SDS-PAGE, DdPPK1 forms higher oligomeric structures in the presence of either poly phosphate or ATP); the enzyme from Dictyostelium discoideum has an unique N-terminal extension of 370 amino acids, lacking homology with any known protein, that is necessary for its enzymatic activity, cellular localization, and physiological functions, overview
Molecular weight: 118000 Da (6 * 118000, SDS-PAGE, DdPPK1 forms higher oligomeric structures in the presence of either poly phosphate or ATP); 720000 Da (gel filtration)
Temperature optimum: 37 °C
Temperature range: 15-40 °C
Cloning: gene Ddppk1, overexpression under control of the strong promoter Pact15, functional expression of GFP-DdPPK1 fusion protein
Purification: native enzyme 480fold by heparin affinity chromatography and two different steps of anion exchange chromatography
Names used: plyphosphate kinase 1; PPK1; PPK2

Maqbool, S.B.; Ahmad, A.; Sticklen, M.B.; Hashsham, S.A. Real-time PCR assay for polyphosphate kinase genes in activated sludge (2007), Res. J. Environ. Sci., 1, 229-236.
Organisms: Pseudomonas aeruginosa, uncultured bacterium
Protein: ppk (Q9S646) (strain ATCC 15692, gene ppk) [Pseudomonas aeruginosa]; Q8KT90 (uncultured bacterium named Candidatus Accumulibacter phosphatis, gene ppk1) [uncultured bacterium]
Natural substrates and products: ATP + (phosphate)n <=> ADP + (phosphate)n+1 [Pseudomonas aeruginosa, uncultured bacterium]
Cofactors: ATP [Pseudomonas aeruginosa, uncultured bacterium]
Metals and ions: Mg2+ [Pseudomonas aeruginosa, uncultured bacterium]
Cloning: gene ppk, expression analysis, quantitative real-time PCR assay for polyphosphate kinase genes in activated sludge, method development and optimization, overview [Pseudomonas aeruginosa]; gene ppk1, DNA and amino acid sequence determination and analysis, expression in Escherichia coli strain DH10B, expression analysis, quantitative real-time PCR assay for polyphosphate kinase genes in activated sludge, method development and optimization, overview [uncultured bacterium]
Names used: PPK [Pseudomonas aeruginosa]; PPK1 [uncultured bacterium]

Rao, N.N.; Gomez-Garcia, M.R.; Kornberg, A. Inorganic polyphosphate: essential for growth and survival (2009), Annu. Rev. Biochem., 78, 605-647.
Organisms: Chlamydomonas sp., Dictyostelium discoideum
Substrates and products: ATP + (phosphate)n -> ADP + (phosphate)n+1 [Dictyostelium discoideum, Chlamydomonas sp.]
Cofactors: ATP [Dictyostelium discoideum, Chlamydomonas sp.]
Function: malfunction (mutants lacking PPK1 are defective in motility, quorum sensing, biofilm formation, and virulence) [Dictyostelium discoideum]
Names used: poly P kinase 1 [Dictyostelium discoideum]; polyphosphate kinase 1 [Dictyostelium discoideum]; PPK1 [Dictyostelium discoideum]; PPK2 [Chlamydomonas sp.]

Silby, M.W.; Nicoll, J.S.; Levy, S.B. Requirement of polyphosphate by Pseudomonas fluorescens Pf0-1 for competitive fitness and heat tolerance in laboratory media and sterile soil (2009), Appl. Environ. Microbiol., 75, 3872-3881.
Organisms: Pseudomonas fluorescens, Pseudomonas fluorescens Pf0-1
Substrates and products: ATP + (phosphate)n -> ADP + (phosphate)n+1 [Pseudomonas fluorescens, Pseudomonas fluorescens Pf0-1]
Cofactors: ATP [Pseudomonas fluorescens]
Function: malfunction (a mutant lacking ppk is more than 10fold less competitive against wild type Pf0-1 in sterile loam soil low in inorganic phosphate, while a ppk and nonpredicted antisense RNA mutant of Pf0-1 does not have increased sensitivity to osmotic, oxidative, and acid stress, it is more sensitive to elevated temperatures in laboratory medium and during growth in sterile soil) [Pseudomonas fluorescens]; physiological function (polyphosphate kinase is necessary for optimal competitive fitness in LB broth culture and sterile loam soil) [Pseudomonas fluorescens]
Names used: PPK [Pseudomonas fluorescens]

Tani, C.; Ohtomo, R.; Osaki, M.; Kuga, Y.; Ezawa, T. ATP-dependent but proton gradient-independent polyphosphate-synthesizing activity in extraradical hyphae of an arbuscular mycorrhizal fungus (2009), Appl. Environ. Microbiol., 75, 7044-7050.
Organisms: Glomus sp., Glomus sp. HR1
Substrates and products: ATP + (phosphate)n -> ADP + (phosphate)n+1 [Glomus sp., Glomus sp. HR1]
Cofactors: ATP [Glomus sp.]
Inhibitors (-): not inhibited by bafilomycin A1 or a protonophore [Glomus sp.]; vanadate [Glomus sp.]
Source tissue: extraradical hypha [Glomus sp.]

Gangaiah, D.; Kassem, I.I.; Liu, Z.; Rajashekara, G. Importance of polyphosphate kinase 1 for Campylobacter jejuni viable-but-nonculturable cell formation, natural transformation, and antimicrobial resistance (2009), Appl. Environ. Microbiol., 75, 7838-7849.
Organisms: Campylobacter jejuni, Campylobacter jejuni 81-176
Substrates and products: ATP + (phosphate)n -> ADP + (phosphate)n+1 [Campylobacter jejuni, Campylobacter jejuni 81-176]
Cofactors: ATP [Campylobacter jejuni]
Function: malfunction (ppk1-knockout mutant is deficient in poly-P accumulation, which is associated with a decreased ability to form viable-but-nonculturable cells under acid stress. The ppk1-deficient mutant shows a significant increase in susceptibility to erythromycin, cefotaxime, ciprofloxacin, rifampin, polymyxin B, tetracycline, cholic acid, taurocholic acid, deoxycholic acid, ethidium bromide, and SDS) [Campylobacter jejuni]
Names used: poly-P kinase 1 [Campylobacter jejuni]; PPK1 [Campylobacter jejuni]

Varela, C.; Mauriaca, C.; Paradela, A.; Albar, J.P.; Jerez, C.A.; Chavez, F.P. New structural and functional defects in polyphosphate deficient bacteria: A cellular and proteomic study (2010), BMC Microbiol., 10, 7-7.
Organisms: Pseudomonas sp. B4
Substrates and products: ATP + (phosphate)n <=> ADP + (phosphate)n+1
Cofactors: ATP
Names used: PPK1; PPK2

Chavez, F.P.; Mauriaca, C.; Jerez, C.A. Constitutive and regulated expression vectors to construct polyphosphate deficient bacteria (2009), BMC Res. Notes, 2, 50.
Organisms: Pseudomonas sp. B4
Substrates and products: ATP + (phosphate)n -> ADP + (phosphate)n+1
Cofactors: ATP
Function: malfunction (PPK1 knockout mutant cells lacking polyphosphate survive poorly during growth in the stationary phase and are less resistant to heat, oxidants, osmotic challenge, antibiotics and UV)
Cloning: expressed in Escherichia coli strain NR 100
Names used: PPK1

Sureka, K.; Sanyal, S.; Basu, J.; Kundu, M. Polyphosphate kinase 2: a modulator of nucleoside diphosphate kinase activity in mycobacteria (2009), Mol. Microbiol., 74, 1187-1197.
Organisms: Mycobacterium tuberculosis, Mycobacterium tuberculosis H37Rv, Mycolicibacterium smegmatis, Mycolicibacterium smegmatis mc(2)155 / ATCC 700084
Natural substrates and products: PPK2 interacts with and modulates nucleotide-synthesizing activity of nucleoside diphosphate kinase [Mycolicibacterium smegmatis, Mycobacterium tuberculosis, Mycolicibacterium smegmatis mc(2)155 / ATCC 700084, Mycobacterium tuberculosis H37Rv]
Substrates and products: GDP + (phosphate)n+1 -> GTP + (phosphate)n (PPK2 catalyses the synthesis of GTP from GDP using polyphosphate rather than ATP as phosphate donor, PPK2 preferentially synthesizes GTP over CTP or UTP in vitro) [Mycolicibacterium smegmatis, Mycobacterium tuberculosis, Mycolicibacterium smegmatis mc(2)155 / ATCC 700084, Mycobacterium tuberculosis H37Rv]
Cofactors: GDP [Mycolicibacterium smegmatis, Mycobacterium tuberculosis]
Localisation: membrane [Mycolicibacterium smegmatis, Mycobacterium tuberculosis]
Variants: F67A (84% activity compared to the wild type enzyme) [Mycobacterium tuberculosis]; G69R (67.1% activity compared to the wild type enzyme) [Mycobacterium tuberculosis]; G74R (7.6% activity compared to the wild type enzyme, the mutant enzyme cannot interact with nucleoside diphosphate kinase) [Mycobacterium tuberculosis]; H115A (49% activity compared to the wild type enzyme) [Mycobacterium tuberculosis]; H115A/H247A (6% activity compared to the wild type enzyme) [Mycobacterium tuberculosis]; H247A (38% activity compared to the wild type enzyme) [Mycobacterium tuberculosis]; K75A (89% activity compared to the wild type enzyme) [Mycobacterium tuberculosis]
Cloning: expressed in Escherichia coli BL21(DE3) cells [Mycolicibacterium smegmatis, Mycobacterium tuberculosis]
Purification: Ni2+-NTA agarose column chromatography [Mycolicibacterium smegmatis, Mycobacterium tuberculosis]
Names used: polyphosphate kinase 2 [Mycolicibacterium smegmatis, Mycobacterium tuberculosis]; PPK2 [Mycolicibacterium smegmatis, Mycobacterium tuberculosis]

Nahalka, J.; Paetoprsty, V. Enzymatic synthesis of sialylation substrates powered by a novel polyphosphate kinase (PPK3) (2009), Org. Biomol. Chem., 7, 1778-1780.
Organisms: Ruegeria pomeroyi
Substrates and products: CDP + (phosphate)n+1 -> CTP + (phosphate)n (the efficiency of polyphosphate utilization by PKK3 is 100%)
Cofactors: CDP
Names used: polyphosphate kinase 3; PPK3

Nocek, B.; Kochinyan, S.; Proudfoot, M.; Brown, G.; Evdokimova, E.; Osipiuk, J.; Edwards, A.M.; Savchenko, A.; Joachimiak, A.; Yakunin, A.F. Polyphosphate-dependent synthesis of ATP and ADP by the family-2 polyphosphate kinases in bacteria (2008), Proc. Natl. Acad. Sci. USA, 105, 17730-17735.
Organisms: Pseudomonas aeruginosa, Sinorhizobium meliloti
Protein: R00507 (Q92SA6) [Sinorhizobium meliloti]
Substrates and products: ATP + (phosphate)n -> ADP + (phosphate)n+1 [Pseudomonas aeruginosa, Sinorhizobium meliloti]; PA3455 protein is also active with (phosphate)3 as a phosphodonor, but its activity and substrate affinity are lower than those with (phosphate)12-13 [Pseudomonas aeruginosa]
Cofactors: ATP [Pseudomonas aeruginosa, Sinorhizobium meliloti]
Metals and ions: Mg2+ (no activity in the absence of a divalent metal cation, Mg2+ is the most effective metal, whereas low activity is observed with Co2+ or Ni2+ and no activity is observed in the presence of Mn2+ or Ca2+) [Pseudomonas aeruginosa, Sinorhizobium meliloti]
Variants: D148A (the mutant shows strongly reduced activity compared to the wild type enzyme) [Sinorhizobium meliloti]; D223A (the mutant shows strongly reduced activity compared to the wild type enzyme) [Sinorhizobium meliloti]; D307A (the mutant shows strongly reduced activity compared to the wild type enzyme) [Pseudomonas aeruginosa]; D320A (the mutant shows reduced activity compared to the wild type enzyme) [Pseudomonas aeruginosa]; D323A (the mutant shows reduced activity compared to the wild type enzyme) [Pseudomonas aeruginosa]; D362A (the mutant shows strongly reduced activity compared to the wild type enzyme) [Pseudomonas aeruginosa]; D437A (the mutant shows strongly reduced activity compared to the wild type enzyme) [Pseudomonas aeruginosa]; D93A (the mutant shows strongly reduced activity compared to the wild type enzyme) [Sinorhizobium meliloti]; E304A (the mutant shows strongly reduced activity compared to the wild type enzyme) [Pseudomonas aeruginosa]; E90A (the mutant shows strongly reduced activity compared to the wild type enzyme) [Sinorhizobium meliloti]; K311A (the mutant shows strongly reduced activity compared to the wild type enzyme) [Pseudomonas aeruginosa]; K473A (the mutant shows reduced activity compared to the wild type enzyme) [Pseudomonas aeruginosa]; K97A (the mutant shows strongly reduced activity compared to the wild type enzyme) [Sinorhizobium meliloti]; Q202A (the mutant shows strongly reduced activity compared to the wild type enzyme) [Sinorhizobium meliloti]; Q416A (the mutant shows strongly reduced activity compared to the wild type enzyme) [Pseudomonas aeruginosa]; R149A (the mutant shows strongly reduced activity compared to the wild type enzyme) [Sinorhizobium meliloti]; R205A (the mutant shows strongly reduced activity compared to the wild type enzyme) [Sinorhizobium meliloti]; R209A (the mutant shows strongly reduced activity compared to the wild type enzyme) [Sinorhizobium meliloti]; R263A (the mutant shows almost wild type activity) [Sinorhizobium meliloti]; R316A (the mutant shows reduced activity compared to the wild type enzyme) [Pseudomonas aeruginosa]; R325A (the mutant shows reduced activity compared to the wild type enzyme) [Pseudomonas aeruginosa]; R363A (the mutant shows almost no activity compared to the wild type enzyme) [Pseudomonas aeruginosa]; R419A (the mutant shows strongly reduced activity compared to the wild type enzyme) [Pseudomonas aeruginosa]; R423A (the mutant shows strongly reduced activity compared to the wild type enzyme) [Pseudomonas aeruginosa]; R477A (the mutant shows increased activity compared to the wild type enzyme) [Pseudomonas aeruginosa]; W194A (the mutant shows strongly reduced activity compared to the wild type enzyme) [Sinorhizobium meliloti]; W408A (the mutant shows strongly reduced activity compared to the wild type enzyme) [Pseudomonas aeruginosa]; Y233A (the mutant shows strongly reduced activity compared to the wild type enzyme) [Sinorhizobium meliloti]; Y447A (the mutant shows strongly reduced activity compared to the wild type enzyme) [Pseudomonas aeruginosa]
Subunits: homodimer (x-ray crystallography) [Pseudomonas aeruginosa]; homotetramer (x-ray crystallography) [Sinorhizobium meliloti]
Molecular weight: 97000 Da (gel filtration) [Pseudomonas aeruginosa]; 124500 Da (gel filtration) [Sinorhizobium meliloti]
pH optimum: 8-9.5 [Pseudomonas aeruginosa, Sinorhizobium meliloti]
Crystal structure: hanging drop vapor diffusion method, using 0.1 M Bis-Tris (pH 7.5), 0.1 M Na-formate, 0.1 M Li-sulfate, and 0.3 M NDSB 211 [Sinorhizobium meliloti]; hanging drop vapor diffusion method, using 0.1 M HEPES-K (pH 7.0), 5% tacsimate, and 10% PEG MME 5K [Pseudomonas aeruginosa]
Cloning: expressed in Escherichia coli strains BL21 (DE3) and B834 (DE3) [Pseudomonas aeruginosa, Sinorhizobium meliloti]
Names used: family-2 polyphosphate kinase [Pseudomonas aeruginosa, Sinorhizobium meliloti]; PA3455 protein [Pseudomonas aeruginosa]; PPK2 [Pseudomonas aeruginosa, Sinorhizobium meliloti]; SMc02148 protein [Sinorhizobium meliloti]

Brown, M.R.; Kornberg, A. The long and short of it - polyphosphate, PPK and bacterial survival (2008), Trends Biochem. Sci., 33, 284-290.
Organisms: Bacillus anthracis, Bacillus cereus, Dictyostelium discoideum, Helicobacter pylori, Klebsiella aerogenes, Myxococcus xanthus, Neisseria meningitidis, Pseudomonas aeruginosa, Escherichia coli
Protein: ppk (P0A7B1) [Escherichia coli]
Substrates and products: ATP + (phosphate)n -> ADP + (phosphate)n+1 [Klebsiella aerogenes, Pseudomonas aeruginosa, Dictyostelium discoideum, Neisseria meningitidis, Bacillus cereus, Myxococcus xanthus, Helicobacter pylori, Bacillus anthracis, Escherichia coli]
Cofactors: ATP [Klebsiella aerogenes, Pseudomonas aeruginosa, Dictyostelium discoideum, Neisseria meningitidis, Bacillus cereus, Myxococcus xanthus, Helicobacter pylori, Bacillus anthracis, Escherichia coli]
Function: malfunction (deletion of ppk1 causes loss of virulence for animals) [Klebsiella aerogenes, Pseudomonas aeruginosa, Dictyostelium discoideum, Neisseria meningitidis, Bacillus cereus, Myxococcus xanthus, Helicobacter pylori, Bacillus anthracis, Escherichia coli]; physiological function (PPK1 regulates error-prone DNA replication by DNA polymerase IV, leading to adaptive mutation) [Escherichia coli]
Application: medicine (PPK1 exhibits potential as a target for chemotherapy) [Klebsiella aerogenes, Pseudomonas aeruginosa, Dictyostelium discoideum, Neisseria meningitidis, Bacillus cereus, Myxococcus xanthus, Helicobacter pylori, Bacillus anthracis, Escherichia coli]
Names used: poly P kinase 1 [Klebsiella aerogenes, Pseudomonas aeruginosa, Dictyostelium discoideum, Neisseria meningitidis, Bacillus cereus, Myxococcus xanthus, Helicobacter pylori, Bacillus anthracis, Escherichia coli]; PPK1 [Klebsiella aerogenes, Pseudomonas aeruginosa, Dictyostelium discoideum, Neisseria meningitidis, Bacillus cereus, Myxococcus xanthus, Helicobacter pylori, Bacillus anthracis, Escherichia coli]

Hooley, P.; Whitehead, M.P.; Brown, M.R. Eukaryote polyphosphate kinases: is the Kornberg complex ubiquitous? (2008), Trends Biochem. Sci., 33, 577-582.
Organisms: Dictyostelium discoideum, Escherichia coli, Methanocorpusculum labreanum, Neopyropia yezoensis, Ostreococcus sp. 'lucimarinus', Ostreococcus tauri, Physcomitrium patens
Protein: ppkA (Q54BM7) [Dictyostelium discoideum]; ppk (P0A7B1) [Escherichia coli]; ppk (A2SQZ9) [Methanocorpusculum labreanum]; ppk (A2VBB6) [Neopyropia yezoensis]; OSTLU_39859 (A4RQI1) [Ostreococcus sp. 'lucimarinus']; OT_ostta01g00620 (A0A090M3D0) [Ostreococcus tauri]; ppk1 (Q2MEV6) [Physcomitrium patens]
Substrates and products: ATP + (phosphate)n -> ADP + (phosphate)n+1 [Dictyostelium discoideum, Escherichia coli, Methanocorpusculum labreanum, Neopyropia yezoensis, Ostreococcus sp. 'lucimarinus', Ostreococcus tauri, Physcomitrium patens]
Cofactors: ATP [Dictyostelium discoideum, Escherichia coli, Methanocorpusculum labreanum, Neopyropia yezoensis, Ostreococcus sp. 'lucimarinus', Ostreococcus tauri, Physcomitrium patens]
Names used: PPK1 [Dictyostelium discoideum, Escherichia coli, Methanocorpusculum labreanum, Neopyropia yezoensis, Ostreococcus sp. 'lucimarinus', Ostreococcus tauri, Physcomitrium patens]; PPK2 [Dictyostelium discoideum, Escherichia coli, Methanocorpusculum labreanum, Neopyropia yezoensis, Ostreococcus sp. 'lucimarinus', Ostreococcus tauri, Physcomitrium patens]

Du, H.; Yang, L.; Wu, J.; Xiao, L.; Wang, X.; Jiang, L. Simultaneous removal of phosphorus and nitrogen in a sequencing batch biofilm reactor with transgenic bacteria expressing polyphosphate kinase (2012), Appl. Microbiol. Biotechnol., 96, 265-272.
Organisms: Microcystis aeruginosa, Microcystis aeruginosa NIES-843
Substrates and products: ATP + (phosphate)n -> ADP + (phosphate)n+1 [Microcystis aeruginosa, Microcystis aeruginosa NIES-843]
Cloning: expressed in Pseudomonas putida strain KT2440 [Microcystis aeruginosa]
Names used: PPK [Microcystis aeruginosa]

Shum, K.T.; Lui, E.L.; Wong, S.C.; Yeung, P.; Sam, L.; Wang, Y.; Watt, R.M.; Tanner, J.A. Aptamer-mediated inhibition of Mycobacterium tuberculosis polyphosphate kinase 2 (2011), Biochemistry, 50, 3261-3271.
Organisms: Mycobacterium tuberculosis, Mycobacterium tuberculosis H37Rv, Vibrio cholerae serotype O1
Substrates and products: ADP + (phosphate)45 <=> ATP + (phosphate)44 [Vibrio cholerae serotype O1]; ADP + (phosphate)45 <=> ATP + (phosphate)44 (similar catalytic activities with either (phosphate)65 or (phosphate)45. Isoform PPK2 catalyzes polyphosphate-dependent phosphorylation of ADP to ATP at a rate 838times higher than the rate of polyphosphate synthesis) [Mycobacterium tuberculosis, Mycobacterium tuberculosis H37Rv]; ADP + (phosphate)65 <=> ATP + (phosphate)64 [Vibrio cholerae serotype O1]; ADP + (phosphate)65 <=> ATP + (phosphate)64 (similar catalytic activities with either (phosphate)65 or (phosphate)45. Isoform PPK2 catalyzes polyphosphate-dependent phosphorylation of ADP to ATP at a rate 838times higher than the rate of polyphosphate synthesis) [Mycobacterium tuberculosis, Mycobacterium tuberculosis H37Rv]; ATP + (phosphate)45 <=> ADP + (phosphate)46 [Mycobacterium tuberculosis, Mycobacterium tuberculosis H37Rv]; ATP + (phosphate)65 <=> ADP + (phosphate)66 [Mycobacterium tuberculosis, Mycobacterium tuberculosis H37Rv]; GTP + (phosphate)65 -> GDP + (phosphate)66 [Mycobacterium tuberculosis]; the enzyme is unable to use triphosphate or pentaphosphate as phosphate donors [Mycobacterium tuberculosis, Mycobacterium tuberculosis H37Rv]
Metals and ions: Mg2+ (optimum activity at 30 mM Mg2+) [Mycobacterium tuberculosis]; Mn2+ (optimum activity at 1 mM Mn2+) [Mycobacterium tuberculosis]; Fe2+, Zn2+, Cu2+ cannot be used by the enzyme [Mycobacterium tuberculosis]
Inhibitors (-): a G9-quadruplex DNA aptamer inhibits isoform PPK2 with an IC50 of 40 nM and exhibits noncompetitive inhibition kinetics [Mycobacterium tuberculosis]; a G9-quadruplex DNA aptamer inhibits isoform PPK2 with an IC50 of 105 nM and exhibits noncompetitive inhibition kinetics [Vibrio cholerae serotype O1]
KM: 0.005 mM for (phosphate)45 (polyphosphate synthesis reaction, in 50 mM Tris-HCl (pH 8.5), 1 mM MnCl2, at 25°C) [Mycobacterium tuberculosis]; 0.0054 mM for (phosphate)65 (polyphosphate synthesis reaction, in 50 mM Tris-HCl (pH 8.5), 1 mM MnCl2, at 25°C) [Mycobacterium tuberculosis]; 0.006 mM for (phosphate)45 (polyphosphate utilization reaction, in 50 mM Tris-HCl (pH 8.5), 30 mM MgCl2, at 25°C) [Mycobacterium tuberculosis]; 0.0063 mM for (phosphate)65 (polyphosphate utilization reaction, in 50 mM Tris-HCl (pH 8.5), 30 mM MgCl2, at 25°C) [Mycobacterium tuberculosis]; 0.33 mM for ATP (50 mM Tris-HCl (pH 8.5), 1 mM MnCl2, at 25°C) [Mycobacterium tuberculosis]; 0.38 mM for ADP (50 mM Tris-HCl (pH 8.5), 30 mM MgCl2, at 25°C) [Mycobacterium tuberculosis]; 0.66 mM for GTP (50 mM Tris-HCl (pH 8.5), 1 mM MnCl2, at 25°C) [Mycobacterium tuberculosis]
kcat: 0.02 s-1 for (phosphate)65 (polyphosphate synthesis reaction, in 50 mM Tris-HCl (pH 8.5), 1 mM MnCl2, at 25°C) [Mycobacterium tuberculosis]; 0.02 s-1 for (phosphate)45 (polyphosphate synthesis reaction, in 50 mM Tris-HCl (pH 8.5), 1 mM MnCl2, at 25°C) [Mycobacterium tuberculosis]; 0.05 s-1 for ATP (50 mM Tris-HCl (pH 8.5), 1 mM MnCl2, at 25°C) [Mycobacterium tuberculosis]; 0.08 s-1 for GTP (50 mM Tris-HCl (pH 8.5), 1 mM MnCl2, at 25°C) [Mycobacterium tuberculosis]; 41.9 s-1 for ADP (50 mM Tris-HCl (pH 8.5), 30 mM MgCl2, at 25°C) [Mycobacterium tuberculosis]; 50 s-1 for (phosphate)45 (polyphosphate utilization reaction, in 50 mM Tris-HCl (pH 8.5), 30 mM MgCl2, at 25°C) [Mycobacterium tuberculosis]; 53 s-1 for (phosphate)65 (polyphosphate utilization reaction, in 50 mM Tris-HCl (pH 8.5), 30 mM MgCl2, at 25°C) [Mycobacterium tuberculosis]
kcat/KM: 0.121 mM-1 s-1 for GTP (50 mM Tris-HCl (pH 8.5), 1 mM MnCl2, at 25°C) [Mycobacterium tuberculosis]; 0.15 mM-1 s-1 for ATP (50 mM Tris-HCl (pH 8.5), 1 mM MnCl2, at 25°C) [Mycobacterium tuberculosis]; 3.704 mM-1 s-1 for (phosphate)65 (polyphosphate synthesis reaction, in 50 mM Tris-HCl (pH 8.5), 1 mM MnCl2, at 25°C) [Mycobacterium tuberculosis]; 4 mM-1 s-1 for (phosphate)45 (polyphosphate synthesis reaction, in 50 mM Tris-HCl (pH 8.5), 1 mM MnCl2, at 25°C) [Mycobacterium tuberculosis]; 110 mM-1 s-1 for ADP (50 mM Tris-HCl (pH 8.5), 30 mM MgCl2, at 25°C) [Mycobacterium tuberculosis]; 8300 mM-1 s-1 for (phosphate)45 (polyphosphate utilization reaction, in 50 mM Tris-HCl (pH 8.5), 30 mM MgCl2, at 25°C) [Mycobacterium tuberculosis]; 8400 mM-1 s-1 for (phosphate)65 (polyphosphate utilization reaction, in 50 mM Tris-HCl (pH 8.5), 30 mM MgCl2, at 25°C) [Mycobacterium tuberculosis]
Subunits: octamer (gel filtration) [Mycobacterium tuberculosis]
pH optimum: 9 [Mycobacterium tuberculosis]
Cloning: expressed in Escherichia coli BL21(DE3) cells [Mycobacterium tuberculosis]
Purification: nickel-charged His-Trap chelating column chromatography [Mycobacterium tuberculosis]
Names used: polyphosphate kinase 2 [Mycobacterium tuberculosis, Vibrio cholerae serotype O1]; polyphosphate-dependent nucleoside diphosphate kinase [Mycobacterium tuberculosis, Vibrio cholerae serotype O1]; PPK2 [Mycobacterium tuberculosis, Vibrio cholerae serotype O1]

Shimane, M.; Sugai, Y.; Kainuma, R.; Natsume, M.; Kawaide, H. Mevalonate-dependent enzymatic synthesis of amorphadiene driven by an ATP-regeneration system using polyphosphate kinase (2012), Biosci. Biotechnol. Biochem., 76, 1558-1560.
Organisms: Escherichia coli
Substrates and products: ADP + (phosphate)n -> ATP + (phosphate)n-1
Cloning: expressed in Escherichia coli strain M15
Purification: nickel affinity resin column chromatography
Names used: PPK

Lu, Y.; Zhang, C.; Lai, Q.; Zhao, H.; Xing, X.H. Improved hydrogen production under microaerophilic conditions by overexpression of polyphosphate kinase in Enterobacter aerogenes (2011), Enzyme Microb. Technol., 48, 187-192.
Organisms: Escherichia coli
Protein: W3110
Substrates and products: ADP + (phosphate)n <=> ATP + (phosphate)n-1; ATP + (phosphate)n <=> ADP + (phosphate)n+1
Metals and ions: Mg2+ (required)
Cloning: expressed in Enterobacter aerogenes strain IAM1183
Names used: PPK

Diaz, M.; Sevillano, L.; Rico, S.; Lombo, F.; Brana, A.F.; Salas, J.A.; Mendez, C.; Santamaria, R.I. High level of antibiotic production in a double polyphosphate kinase and phosphate-binding protein mutant of Streptomyces lividans (2013), FEMS Microbiol. Lett., 342, 123-129.
Organisms: Streptomyces lividans, Streptomyces lividans TK24
Function: malfunction (under phosphate limitation conditions, the double polyphosphate kinase/phosphate-binding protein mutant shows a higher production of the endogenous antibiotic actinorhodin and the heterologous antitumor 8-demethyl-tetracenomycin (up to 10fold with respect to the wild type strain)) [Streptomyces lividans]
Cloning: expressed in Streptomyces lividans [Streptomyces lividans]
Names used: PPK [Streptomyces lividans]

Peng, L.; Luo, W.Y.; Zhao, T.; Wan, C.S.; Jiang, Y.; Chi, F.; Zhao, W.; Cao, H.; Huang, S.H. Polyphosphate kinase 1 is required for the pathogenesis process of meningitic Escherichia coli K1 (RS218) (2012), Future Microbiol., 7, 411-423.
Organisms: Escherichia coli, Escherichia coli K1 (RS218)
Substrates and products: ATP + (phosphate)n -> ADP + (phosphate)n+1 [Escherichia coli, Escherichia coli K1 (RS218)]
Function: malfunction (the isogenic in-frame ppk1 deletion mutant PD44 shows poor survival rates during osmotic shock and acidic challenge and is defective in bacterial adhesion and translocation across the blood-brain-barrier) [Escherichia coli]; physiological function (polyphosphate kinase 1 is required for the pathogenesis process of meningitic Escherichia coli K1 (RS218) and plays an important role in stress adaption and virulence) [Escherichia coli]
Names used: polyphosphate kinase 1 [Escherichia coli]; PPK1 [Escherichia coli]

Lu, Y.; Lai, Q.; Zhang, C.; Zhao, H.; Xing, X. Alteration of energy metabolism in Enterobacter aerogenes by external addition of pyrophosphates and overexpression of polyphosphate kinase for enhanced hydrogen production (2012), J. Chem. Technol. Biotechnol., 87, 996-1003.
Organisms: Escherichia coli
Protein: W3110
Substrates and products: ATP + (phosphate)n <=> ADP + (phosphate)n+1
Function: metabolism (cell growth, hydrogen productivity and cellular metabolism of Enterobacter aerogenes IAM1183 are affected by the external addition of diphosphate and the overexpression of the enzyme at different initial glucose concentrations)
Cloning: expressed in Enterobacter aerogenes IAM1183
Names used: PPK

Tunpiboonsak, S.; Mongkolrob, R.; Kitudomsub, K.; Thanwatanaying, P.; Kiettipirodom, W.; Tungboontina, Y.; Tungpradabkul, S. Role of a Burkholderia pseudomallei polyphosphate kinase in an oxidative stress response, motilities, and biofilm formation (2010), J. Microbiol., 48, 63-70.
Organisms: Burkholderia pseudomallei, Burkholderia pseudomallei NF10/38
Function: malfunction (the polyphosphate kinase mutant is susceptible to hydrogen peroxide in an oxidative stress condition, unable to perform swimming, swarming motilities, and has lower density biofilm forming capacity than the wild type strain) [Burkholderia pseudomallei]; physiological function (polyphosphate kinase plays a role in virulence, such as in oxidative stress response, motilities and biofilm formation. Polyphosphate kinase is also essential and independently involved in biofilm formation) [Burkholderia pseudomallei]
Names used: PPK [Burkholderia pseudomallei]

Jagannathan, V.; Kaur, P.; Datta, S. Polyphosphate kinase from M. tuberculosis: an interconnect between the genetic and biochemical role (2010), PLoS ONE, 5, e14336.
Organisms: Mycobacterium tuberculosis
Substrates and products: ADP + (phosphate)n <=> ATP + (phosphate)n-1; ATP + (phosphate)n <=> ADP + (phosphate)n+1
Metals and ions: Mg2+ (optimum Mg2+ concentration is 5 mM)
Inhibitors (-): ADP (product inhibition)
KM: 0.1 mM for ADP (in 50 mM Tris-HCl pH-7.5, 10 mM NH4SO4,10 mM KPO4, pH 7.0, 4 mM MgCl2, 50 mM NaCl, at 37°C); 0.8 mM for ATP (in 50 mM Tris-HCl pH-7.5, 10 mM NH4SO4,10 mM KPO4, pH 7.0, 4 mM MgCl2, 50 mM NaCl, at 37°C)
Subunits: homotetramer (4 * 81000, gel filtration)
Molecular weight: 81000 Da (4 * 81000, gel filtration)
pH optimum: 7
Cloning: expressed in Escherichia coli BL-21 (DE3) cells
Purification: ammonium sulfate precipitation and Mono-Q column chromatography
Names used: PPK

Mittal, P.; Karthikeyan, S.; Chakraborti, P.K. Amino acids involved in polyphosphate synthesis and its mobilization are distinct in polyphosphate kinase-1 from Mycobacterium tuberculosis (2011), PLoS ONE, 6, e27398.
Organisms: Mycobacterium tuberculosis
Substrates and products: ADP + (phosphate)20 <=> ATP + (phosphate)19; ATP + (phosphate)n <=> ADP + (phosphate)n+1; dADP + (phosphate)20 <=> dATP + (phosphate)19; GDP + (phosphate)20 <=> GTP + (phosphate)19 (isoform PPK1 affinity for the ADP as a substrate is about 70fold high as opposed to GDP); UDP + (phosphate)20 <=> UTP + (phosphate)19
Metals and ions: Mg2+ (necessary for activity); Mn2+ (necessary for activity)
KM: 0.16 mM for ADP (isoform PPK1, pH and temperature not specified in the publication); 0.176 mM for ADP (mutant H510Q of isoform PPK1, pH and temperature not specified in the publication); 0.18 mM for ADP (mutant H480Q of isoform PPK1, pH and temperature not specified in the publication); 0.2 mM for ADP (mutant H480A of isoform PPK1, pH and temperature not specified in the publication); 1.35 mM for ATP (isoform PPK1, pH and temperature not specified in the publication); 1.38 mM for ATP (mutant H480Q of isoform PPK1, pH and temperature not specified in the publication); 1.47 mM for ATP (mutant H480A of isoform PPK1, pH and temperature not specified in the publication); 1.5-2 mM for ATP (mutant H510Q of isoform PPK1, pH and temperature not specified in the publication); 2 mM for ADP (mutant Y524A of isoform PPK1, pH and temperature not specified in the publication); 5.2 mM for ATP (mutant H510A of isoform PPK1, pH and temperature not specified in the publication); 6.8 mM for ADP (mutant H510A of isoform PPK1, pH and temperature not specified in the publication); 8 mM for ADP (isoform PPK2, pH and temperature not specified in the publication); 11.3 mM for GDP (isoform PPK1, pH and temperature not specified in the publication); 13 mM for ATP (mutant Y524A of isoform PPK1, pH and temperature not specified in the publication)
kcat: 44.6 s-1 for ATP (mutant H510Q of isoform PPK1, pH and temperature not specified in the publication); 45 s-1 for ATP (mutant H480Q of isoform PPK1, pH and temperature not specified in the publication); 45.6 s-1 for ATP (mutant H480A of isoform PPK1, pH and temperature not specified in the publication); 46.9 s-1 for ATP (isoform PPK1, pH and temperature not specified in the publication); 55 s-1 for ATP (mutant Y524A of isoform PPK1, pH and temperature not specified in the publication); 55.4 s-1 for ATP (mutant H510A of isoform PPK1, pH and temperature not specified in the publication); 210 s-1 for ADP (isoform PPK2, pH and temperature not specified in the publication); 332 s-1 for ADP (mutant H510A of isoform PPK1, pH and temperature not specified in the publication); 622 s-1 for ADP (mutant H510Q of isoform PPK1, pH and temperature not specified in the publication); 645 s-1 for GDP (isoform PPK1, pH and temperature not specified in the publication); 943 s-1 for ADP (isoform PPK1, pH and temperature not specified in the publication); 950 s-1 for ADP (mutant H480A of isoform PPK1, pH and temperature not specified in the publication); 971 s-1 for ADP (mutant H480Q of isoform PPK1, pH and temperature not specified in the publication); 994 s-1 for ADP (mutant Y524A of isoform PPK1, pH and temperature not specified in the publication)
kcat/KM: 4.2 mM-1 s-1 for ATP (mutant Y524A of isoform PPK1, pH and temperature not specified in the publication); 10.5 mM-1 s-1 for ATP (mutant H510A of isoform PPK1, pH and temperature not specified in the publication); 25.5 mM-1 s-1 for ADP (isoform PPK2, pH and temperature not specified in the publication); 29 mM-1 s-1 for ATP (mutant H510Q of isoform PPK1, pH and temperature not specified in the publication); 31 mM-1 s-1 for ATP (mutant H480A of isoform PPK1, pH and temperature not specified in the publication); 32.6 mM-1 s-1 for ATP (mutant H480Q of isoform PPK1, pH and temperature not specified in the publication); 34.7 mM-1 s-1 for ATP (isoform PPK1, pH and temperature not specified in the publication); 49 mM-1 s-1 for ADP (mutant H510A of isoform PPK1, pH and temperature not specified in the publication); 57 mM-1 s-1 for GDP (isoform PPK1, pH and temperature not specified in the publication); 998 mM-1 s-1 for ADP (mutant Y524A of isoform PPK1, pH and temperature not specified in the publication); 3529 mM-1 s-1 for ADP (mutant H510Q of isoform PPK1, pH and temperature not specified in the publication); 4690 mM-1 s-1 for ADP (mutant H480A of isoform PPK1, pH and temperature not specified in the publication); 5222 mM-1 s-1 for ADP (mutant H480Q of isoform PPK1, pH and temperature not specified in the publication); 5743 mM-1 s-1 for ADP (isoform PPK1, pH and temperature not specified in the publication)
Post-translational modification: phosphoprotein (the protein is capable of autophosphorylation. Only His-491 is autophosphorylated and crucial for any enzymatic activity)
Variants: A615S (the mutant exhibits about wild type activity for ATP synthesis and polyphosphate synthesis); E681A (the mutant exhibits less than 5% activity for ATP synthesis and less than 30% activity for polyphosphate synthesis compared o the wild type enzyme); H150A (the mutation causes PPK1 protein deficient but not defective in autophosphorylation and severely affects ATP or polyphosphate synthesis); H150Q (the mutation causes PPK1 protein deficient but not defective in autophosphorylation and mildly affects ATP or polyphosphate synthesis); H480A (the mutant catalytic efficiency for the polyphosphate synthesis is almost or very close to that of the wild type enzyme); H480Q (the mutant catalytic efficiency for the polyphosphate synthesis is almost or very close to that of the wild type enzyme); H491A (inactive); H491Q (inactive); H510Q (the mutant catalytic efficiency for the polyphosphate synthesis is almost or very close to that of the wild type enzyme); N515A (the mutant exhibits less than 2% activity for ATP synthesis and about 65% activity for polyphosphate synthesis compared to the wild type enzyme); R431A (the mutant exhibits less than 5% activity for ATP synthesis and about 78% activity for polyphosphate synthesis compared to the wild type enzyme); R461A (the mutant exhibits less than 2% activity for ATP synthesis and about 76% activity for polyphosphate synthesis compared to the wild type enzyme); R624A (the mutant exhibits less than 2% activity for ATP synthesis and about 65% activity for polyphosphate synthesis compared to the wild type enzyme); R654A (the mutant exhibits less than 1% activity for ATP synthesis and about 90% activity for polyphosphate synthesis compared to the wild type enzyme); S668A (the mutant exhibits less than 5% activity for ATP synthesis and less than 30% activity for polyphosphate synthesis compared to the wild type enzyme); Y524A (the mutant exhibits less than 10% activity for ATP synthesis and less than 20% activity for polyphosphate synthesis compared to the wild type enzyme)
Subunits: homodimer (2 * 87000, isoform PPK1, SDS-PAGE)
Molecular weight: 87000 Da (2 * 87000, isoform PPK1, SDS-PAGE); 197000 Da (isoform PPK1, gel filtration)
Cloning: His-tagged enzyme is expressed in Escherichia coli BL21(DE3) cells